microcin C intermediate 4 (cpd47489) in ModelSEED biochemistry

formula C39H61N17O18PS, charge -1, mass 1119.048; SMILES CSCC[C@H](NC=O)C(=O)N[C@@H](CCCNC(N)=[NH2+])C(=O)N[C@H](C(=O)NCC(=O)N[C@@H](CC(N)=O)C(=O)N[C@@H](C)C(=O)N[C@@H](CC(=O)[O-])C(=O)NP(=O)([O-])OC[C@H]1O[C@@H](n2cnc3c(N)ncnc32)[C@H](O)[C@@H]1O)[C@@H](C)O; InChIKey LFNBEKDDLUPSTD-KOKHJQGQSA-M

MetaCyc CPD-25928

Consumed in:
- S-Adenosyl-L-methionine + microcin C intermediate 4 <=> 5-Methylthioadenosine + microcin C intermediate 5 (rxn57356)
- 2 PPi + AMP + H+ + microcin C intermediate 4 => H2O + 2 ATP + microcin C precursor peptide (MccA) (rxn58643)
- H+ + microcin C intermediate 4 => H2O + microcin C intermediate 3 (rxn60286)